A biochemical reaction

Equation:
Watasenia luciferin + Oxygen <=> Oxidized Watasenia luciferin + hn + CO2

Compounds:
Oxygen (C00007, O2)
CO2 (C00011, CO2)
hn (C00205)
Watasenia luciferin (C02894, C26H21N3O9S2)
Oxidized Watasenia luciferin (C03888, C25H21N3O9S2)

Substrate-product pairs:
Watasenia luciferin / Oxidized Watasenia luciferin (RC00857)

Name of this reaction: watasenia-luciferin:oxygen 2-oxidoreductase (decarboxylating)
KEGG reaction R04078

Enzymes:
Watasenia-luciferin 2-monooxygenase (EC 1.13.12.8)

Comment:
multi-step reaction
possibly intermediate

Cross-references:
RHEA: 18060
